STK16
Organism: Homo sapiens
Identifier: O75716
Protein name: Serine/threonine-protein kinase 16

Regulation collected from pathway and interaction resources:
1. STK16 (Serine/threonine-protein kinase 16) acts on STK16 [HINT, HPRD, Kinexus, PhosphoSite, SIGNOR, dbPTM, iPTMnet; PMID 10947953, 9712705, 18184589, 31574902]
2. Signalling regulators without a cited paper, each activates STK16: MAPK1, PAK1, SRPK1, STK4 [Wang]
3. AR (Androgen receptor) regulates transcription of STK16 [HTRIdb; PMID 20610535]
4. Phosphorylation at Thr185 by STK16 [KEA, PhosphoSite, SIGNOR; PMID 18184589]
5. Phosphorylation at Ser197 by STK16 [KEA, PhosphoSite, SIGNOR; PMID 18184589]
6. Phosphorylation at Tyr198 by STK16 [KEA, PhosphoSite, SIGNOR; PMID 18184589]
7. Binding partners, no direction known: EFEMP2 [HuRI, IntAct; PMID 25416956, 32296183]; INCA1 [HuRI, IntAct; PMID 25416956, 32296183]; KCTD14 [HuRI, IntAct; PMID 25416956, 29892012]; KRTAP10-8 [HuRI, IntAct; PMID 25416956, 32296183]; PLSCR3 [HuRI, IntAct; PMID 25416956, 32296183]; SAXO1 [HuRI, IntAct; PMID 25416956, 32296183]; TRIM42 [HuRI, IntAct; PMID 25416956, 32296183]

Intercellular roles and location: intracellular, receptor